Reaction: cyanide (MNXM1107738) + 3-methoxybenzaldehyde (MNXM36601) = (2S)-Hydroxy-(3-methoxyphenyl)acetonitrile (MNXM1137213)
Not balanced or not checked.

The same reaction in each source database:
- SABIO-RK: Cyanide + 3-Methoxybenzaldehyde = (2S)-Hydroxy-(3-methoxyphenyl)acetonitrile

Names: (S)-hydroxynitrile lyase
EC numbers: 4.1.2.47 ((S)-hydroxynitrile lyase)
Source identifiers: SABIO-RK 15355
MetaNetX MNXR194815
